Organism: Arabidopsis thaliana
Source: AGRIS AtRegNet

Targets (3):
- VND7 (AT1G71930), vascular related NAC-domain protein 7: direct, Taylor-Teeples et al. 2014, PMID 25533953
- AT4G35160, O-methyltransferase family protein: direct, Taylor-Teeples et al. 2014, PMID 25533953
- IRX6 (AT5G15630), COBRA-like extracellular glycosyl-phosphatidyl inositol-anchored protein family: direct, Taylor-Teeples et al. 2014, PMID 25533953

Regulon: AT1G76510 regulon
Regulator gene: ARID/BRIGHT DNA-binding domain-containing protein
